Reaction: AG-3-nitrotyrosine + 2-Aminobenzoyl-ANleK = 2-Aminobenzoyl-ANleKAG-3-nitrotyrosine + H2O
Not balanced or not checked.
Compounds:
- AG-3-nitrotyrosine (MNXM162303; sabiorkM:26027)
- 2-Aminobenzoyl-ANleK (MNXM165701; sabiorkM:26050)
- 2-Aminobenzoyl-ANleKAG-3-nitrotyrosine (MNXM165702; sabiorkM:26051)
- H2O (WATER; mnx:WATER), H2O, charge 0, SMILES [H]O[H]

The same reaction in each source database:
- SABIO-RK: H2O + 2-Aminobenzoyl-ANleKAG-3-nitrotyrosine = AG-3-nitrotyrosine + 2-Aminobenzoyl-ANleK

Names: streptopain
EC numbers: 3.4.22.10 (streptopain)
Source identifiers: SABIO-RK 10904
MetaNetX MNXR130141
